MNXR102672: PI345P3P 18 1 18 2

Reaction: Phosphatidylinositol 4,5-bisphosphate (homo sapiens, C18:1, C18:2) + phosphate = Pail345p hs 18 1 18 2 + H2O
Not balanced or not checked.

The same reaction in each source database:
- BiGG PI345P3P_18_1_18_2 (PI345P3P 18 1 18 2): Phosphate + Phosphatidylinositol 4,5-bisphosphate (homo sapiens, C18:1, C18:2) = H2O H2O + Pail345p hs 18 1 18 2[c]
